Epc1 (enhancer of polycomb homolog 1)
Mus musculus, TRRUST v2

Content: regulatory links found by sentence-based text mining and checked by hand

Activated targets (1):
- Tagln (transgelin): PMID 22398275
